# M32
Type: peptide

Targets:
- GAL1 receptor [GALR1] (antagonist; pKi 9.6-9.7; human; PMID 9880084, 11600206)
- GAL1 receptor [Galr1] (antagonist; pKi 9.2-9.2; rat; PMID 9305929, 9722565)
- GAL2 receptor [GALR2] (antagonist; pEC50 7.8-8.4; human; PMID 9880084, 9685625)
- GAL2 receptor [Galr2] (antagonist; pKi 7.9; rat; PMID 9305929)
- GAL2 receptor [Galr2] (antagonist; pKi 9.1-9.2; rat; PMID 9305929, 9722565)
- GAL2 receptor [GALR2] (antagonist; pKi 8.7-8.8; human; PMID 9880084, 11600206)
- GAL3 receptor [GALR3] (antagonist; pKi 8.2; human; PMID 9722565, 9880084)
- GAL3 receptor [Galr3] (antagonist; pKi 8.9; rat; PMID 9722565)